Poly(ribitol phosphate) teichoic acid biosynthesis in Lacticaseibacillus paracasei (strain ATCC 334 / BCRC 17002 / CCUG 31169 / CIP 107868 / KCTC 3260 / NRRL B-441) (Lactobacillus paracasei)

Class: Cell wall biogenesis

Member: Ribitol-5-phosphate cytidylyltransferase, gene tarI (LSEI_1098), UniProt Q03A83, EC 2.7.7.40
  D-ribitol 5-phosphate + CTP + H(+) = CDP-L-ribitol + diphosphate [RHEA:12456]
  Evidence for the pathway: by sequence model
